TBX4 (T-box 4)
Signalling relations curated in SPIKE. Organism: Homo sapiens.

Interacts with: TENT5A (IP) [PMID 15231748, 16713569]